Organism: Methylobacterium radiotolerans (strain ATCC 27329 / DSM 1819 / JCM 2831 / NBRC 15690 / NCIMB 10815 / 0-1)

Sub-pathway: sn-glycerol 3-phosphate from glycerol
Step 1 of 1: Glycerol kinase, gene glpK (Mrad2831_2178), UniProt B1LWN6, EC 2.7.1.30
  glycerol + ATP = sn-glycerol 3-phosphate + ADP + H(+) [RHEA:21644]
  Regulation: Inhibited by fructose 1,6-bisphosphate (FBP).
  Evidence for the pathway: by sequence model

Pathway: glycerol degradation via glycerol kinase pathway (polyol metabolism) in Methylobacterium radiotolerans (strain ATCC 27329 / DSM 1819 / JCM 2831 / NBRC 15690 / NCIMB 10815 / 0-1).
